Drug: Vatiquinone (JAN/USAN/INN)
KEGG drug D10407

## Properties
* Formula: C29H44O3
* Exact mass: 440.3290
* Mol weight: 440.66

## Efficacy
* Methabolic disease therapeutic agent

## Comment
* Treatment of inherited mitochondrial respiratory chain diseases

## Cross-references
* CAS: 1213269-98-7
* PubChem: 172232500
